MNXR143511: UDP-glucose:beta-D-glucosyltransferase (acceptor-unspecific)

Reaction: UDP + beta-D-Glucoside = UDP-alpha-D-glucose + ROH
Not balanced or not checked.
EC numbers: 2.4.1.35 (phenol beta-glucosyltransferase)

The same reaction in each source database:
- KEGG R03526 (UDP-glucose:beta-D-glucosyltransferase (acceptor-unspecific)): UDP-glucose + ROH <=> UDP + beta-D-Glucoside
